Alzheimer's disease
Signed signalling graph, receptors to effectors. Organism: Homo sapiens.
Genes (48): APAF1, APBB1, APOE, APP, ATF6, BAD, BID, CALM1, CALM2, CALM3, CALML3, CALML5, CALML6, CAPN1, CAPN2, CASP3, CASP8, CASP9, CDK5, CDK5R1, CYCS, EIF2AK3, ERN1, FADD, FAS, GAPDH, GNAQ, GSK3B, ITPR1, ITPR2, ITPR3, LPL, LRP1, MAPT, NAE1, NOS1, PLCB1, PLCB2, PLCB3, PLCB4, PPP3CA, PPP3CB, PPP3CC, PPP3R1, PPP3R2, PSEN1, PSEN2, TNFRSF1A

PSEN1 (any of PSEN1, PSEN2) inhibits (-) EIF2AK3; ERN1; ATF6
ATF6 activates (+) Unfolded protein response
ERN1 activates (+) Unfolded protein response
EIF2AK3 activates (+) Unfolded protein response
APAF1 activates (+) CASP9
GNAQ activates (+) PLCB1
PLCB1 (any of PLCB1, PLCB2, PLCB3, PLCB4) activates (+) 1D-myo-inositol 1,4,5-trisphosphate
1D-myo-inositol 1,4,5-trisphosphate activates (+) ITPR1
ITPR1 (any of ITPR1, ITPR2, ITPR3) activates (+) calcium atom
calcium atom activates (+) CAPN1; NOS1
NOS1 activates (+) nitric oxide
CAPN1 (any of CAPN1, CAPN2) activates (+) CDK5R1
CDK5R1 activates (+) CDK5R1
CDK5R1 activates (+) MAPT
CDK5 activates (+) MAPT
FAS (any of FAS, TNFRSF1A) activates (+) FADD
FADD activates (+) CASP8
CASP8 activates (+) CASP3; BID
BID activates (+) CYCS
APOE LPL activates (+) LRP1
LRP1 activates (+) Endocytosis
CALML6 (any of CALML6, CALML5, CALM1, CALM2, CALM3, CALML3) activates (+) PPP3CA
PPP3CA (any of PPP3CA, PPP3CB, PPP3CC, PPP3R1, PPP3R2) activates (+) BAD
BAD activates (+) CYCS
CYCS activates (+) CASP9
CASP9 activates (+) CASP3
CASP3 activates (+) Apoptosis
GSK3B activates (+) MAPT
APP APBB1 inhibits (-) GAPDH
APP NAE1 inhibits (-) GAPDH
GAPDH activates (+) Translation regulation